Pathway figure: Programmed cell death can be executed via extrinsic and intrinsic pathways depending on the stimulus leading to apoptosis
Paper: Bench-to-bedside review: Mitochondrial injury, oxidative stress and apoptosis – there is nothing more practical than a good theory. Hülya Bayir, et al. Crit Care. 2008;12(1):206-206. PMC2374589, F1
Automatic matches of the figure's words to Homo sapiens gene names (unchecked): BID, DIABLO, HTRA2, ENDOG

Caption: Programmed cell death can be executed via extrinsic and intrinsic pathways depending on the stimulus leading to apoptosis. In the intrinsic apoptotic pathway, pro-apoptotic signals (such as pro-apoptotic Bcl-2 family proteins Bax and Bak) translocate to mitochondria, resulting in mitochondrial membrane permeabilization. This in turn provides a route for release of intermembrane space proteins (such as cytochrome c (Cyt c), apoptosis inducing factor (AIF), Endo G and Smac/DIABLO (Second mitochondria-derived activator of caspase/direct inhibitor of apoptosis protein binding protein with a low pI)) into the cytosol. Once in the cytosol, cytochrome c promotes the formation of the 'apoptosome', a molecular platform for the activation of caspase-9. In turn, active caspase-9 catalyzes the proteolytic activation of caspase-3. This leads to DNA fragmentation and chromatin condensation. Caspase 3 may also serve to amplify the initial death signal by helping to promote further cytochrome c release from mitochondria. Smac/DIABLO and Omi stress-regulated endoprotease/high temperature requirement protein A2 (Omi/HtrA2) promote apoptosis indirectly by binding to and antagonizing members of the inhibitor of apoptosis protein (IAP) family. AIF and Endo G, on the other hand, translocate from the cytosol to the nuclear compartment, leading to DNA fragmentation and chromatin condensation. Extrinsic signals bind to their receptors and trigger intracellular signaling, leading to caspase-8 activation. Activation of caspase-8 by extrinsic stimuli (such as tumor necrosis factor-α, Fas ligand) involves mitochondria-dependent signaling (in type II cells) and results in cleavage of the pro-apoptotic Bcl-2 family protein Bid to t-Bid. Translocation of t-Bid to the mitochondria is believed to be one of the signals for mitochondrial events during apoptosis. In type I cells, on the other hand, execution of apoptosis occurs without significant participation of mitochondria. APAF-1, apoptosis protease activating factor 1; ER, endoplasmic reticulum.
